A biosynthetic gene cluster
Organism: Nostoc punctiforme PCC 73102 (NCBI taxon 63737)
Biosynthetic class: PKS, Type III; saccharide (glycosyltransferase nglM (evidence: Sequence-based prediction [doi:10.1038/s41557-023-01390-z]))
Locus: CP001037, positions 4180429-4216454. Evidence linking the locus to the compound: Knock-out studies [doi:10.1038/s41557-023-01390-z]; Enzymatic assays [doi:10.1038/s41557-023-01390-z]
Annotation: completeness complete, quality medium, entry retired (validation failed).

Fatty acid + PKS + sugar

Annotated genes
- nglR (ACC81782.1): Thioesterase
- nglA (ACC81783.1): AMP-dependent synthetase and ligase
- nglB (ACC81784.1): phosphopantetheine-binding
- nglC (ACC81785.1): halogenase (CylC homologue)
- nglD (ACC81786.1): PKS
- nglE (ACC81787.1): PKS
- nglF (ACC81788.1): PKS
- nglG (ACC81789.1): hypothetical protein
- nglH (ACC81790.1): short-chain dehydrogenase/reductase SDR
- nglI (ACC81791.1): FAD linked oxidase domain protein
- nglJ (ACC81792.1): short-chain dehydrogenase/reductase SDR
- nglK (ACC81793.1): NAD-dependent epimerase/dehydratase
- nglL (ACC81794.1): glucose-methanol-choline oxidoreductase
- nglM (ACC81795.1): glycosyl transferase, group 1
- nglN (ACC81796.1): Methyltransferase type 12
- nglO (ACC81797.1): Alkyl halide derivatization (CylK homologue)
- nglP (ACC81798.1): Transporter
- nglQ (ACC81799.1): Transporter

References: doi:10.1038/s41557-023-01390-z

This cluster makes Nostochloroside A, Nostochloroside C, Nostochloroside E, Nostochloroside F and 2 more (MIBiG BGC0003057).

Compounds
- Nostochloroside A: C28H55ClO8, 554.3585 Da; class Linear polyketide; SMILES CCCCCCCCCC(Cl)CCCCCC(O)CCCC(O)CO[C@H]1[C@@H](O)[C@@H](O)[C@H](O)[C@H](COC)O1; structure evidence: NMR [doi:10.1038/s41557-023-01390-z]
- Nostochloroside C: C46H89ClO9, 820.6195 Da; class Linear polyketide; SMILES CCCCCCCCCC(Cl)CCCCCC(OC(CCCCCCCCCCCCCCCCC)=O)CCCC(O)CO[C@H]1[C@@H](O)[C@@H](O)[C@H](O)[C@H](COC)O1; structure evidence: NMR [doi:10.1038/s41557-023-01390-z]
- Nostochloroside E: structure evidence: MS/MS [doi:10.1038/s41557-023-01390-z]
- Nostochloroside F: structure evidence: MS/MS [doi:10.1038/s41557-023-01390-z]
- Nostochloroside G: structure evidence: MS/MS [doi:10.1038/s41557-023-01390-z]
- Nostochloroside D: structure evidence: MS/MS [doi:10.1038/s41557-023-01390-z]